Ortholog: GATA zinc finger domain-containing protein 1
KEGG ortholog K23407
Symbol: GATAD1

## Diseases
  Dilated cardiomyopathy (H00294)

## Functional classification
  KEGG Orthology (KO) > Brite Hierarchies > Protein families: genetic information processing > Transcription factors
  KEGG Orthology (KO) > Brite Hierarchies > Protein families: genetic information processing > Chromosome and associated proteins
  Transcription factors > Eukaryotic type > Zinc finger > Cys4 GATA-factors
  Chromosome and associated proteins > Eukaryotic type > Histone modification proteins > Other histone modification proteins

## Genes in model organisms
  Homo sapiens (human): GATAD1
  Mus musculus (house mouse): Gatad1
  Drosophila melanogaster (fruit fly): CG13367
  Rattus norvegicus (rat): Gatad1
  Danio rerio (zebrafish): gatad1

## References
  Theis JL et al. Homozygosity mapping and exome sequencing reveal GATAD1 mutation in autosomal recessive dilated cardiomyopathy. Circ Cardiovasc Genet 4:585-94 (2011) doi:10.1161/CIRCGENETICS.111.961052
